Pathway: 1-deoxy-D-xylulose 5-phosphate biosynthesis
Organism: Escherichia coli O157:H7 (strain EC4115 / EHEC)

Class: Metabolic intermediate biosynthesis

Sub-pathway: 1-deoxy-D-xylulose 5-phosphate from D-glyceraldehyde 3-phosphate and pyruvate
Step 1 of 1: 1-deoxy-D-xylulose-5-phosphate synthase, gene dxs (ECH74115_0503), UniProt B5Z3S5, EC 2.2.1.7
  D-glyceraldehyde 3-phosphate + pyruvate + H(+) = 1-deoxy-D-xylulose 5-phosphate + CO2 [RHEA:12605]
  Cofactors: Mg(2+), thiamine diphosphate
  Function: Catalyzes the acyloin condensation reaction between C atoms 2 and 3 of pyruvate and glyceraldehyde 3-phosphate to yield 1-deoxy-D-xylulose-5-phosphate (DXP).
  Evidence for the pathway: by sequence model
